Organism: Xylella fastidiosa (strain 9a5c)

Member: Bifunctional protein FolD, gene folD (XF_2431), UniProt Q9PAR4, EC 1.5.1.5, 3.5.4.9
  (6R)-5,10-methylene-5,6,7,8-tetrahydrofolate + NADP(+) = (6R)-5,10-methenyltetrahydrofolate + NADPH [RHEA:22812]
  (6R)-5,10-methenyltetrahydrofolate + H2O = (6R)-10-formyltetrahydrofolate + H(+) [RHEA:23700]
  Evidence for the pathway: by sequence model
Member: Serine hydroxymethyltransferase, gene glyA (XF_0946), UniProt Q9PET2, EC 2.1.2.1
  (6R)-5,10-methylene-5,6,7,8-tetrahydrofolate + glycine + H2O = (6S)-5,6,7,8-tetrahydrofolate + L-serine [RHEA:15481]
  Cofactors: pyridoxal 5'-phosphate
  Location: Cytoplasm
  Function: Catalyzes the reversible interconversion of serine and glycine with tetrahydrofolate (THF) serving as the one-carbon carrier. This reaction serves as the major source of one-carbon groups required for the biosynthesis of purines, thymidylate, methionine, and other important biomolecules. Also exhibits THF-independent aldolase activity toward beta-hydroxyamino acids, producing glycine and aldehydes, via a retro-aldol mechanism.
  Evidence for the pathway: by sequence model

Pathway: tetrahydrofolate interconversion (one-carbon metabolism) in Xylella fastidiosa (strain 9a5c).
